Pathway: phosphatidylethanolamine biosynthesis
Organism: Bacillus thuringiensis (strain Al Hakam)

Class: Phospholipid metabolism

Sub-pathway: phosphatidylethanolamine from CDP-diacylglycerol
Step 2 of 2: Phosphatidylserine decarboxylase proenzyme, gene psd (BALH_3925), UniProt A0RIV4, EC 4.1.1.65
  a 1,2-diacyl-sn-glycero-3-phospho-L-serine + H(+) = a 1,2-diacyl-sn-glycero-3-phosphoethanolamine + CO2 [RHEA:20828]
  Cofactors: pyruvate
  Location: Cell membrane; Peripheral membrane protein
  Function: Catalyzes the formation of phosphatidylethanolamine (PtdEtn) from phosphatidylserine (PtdSer).
  Evidence for the pathway: by sequence model
